Alanine, aspartate and glutamate metabolism in Clostridioides difficile 630
Subsystem of Larocque2014 - Metabolic reconstruction of Clostridium difficile pathogenic strain 630 (iMLTC806cdf) (BioModels MODEL1409240004), a genome-scale metabolic model of Clostridioides difficile 630. It holds 29 reactions.

1. Acetamide amidohydrolase (ID_317), EC 3.5.1.4
   H2O + Acetamide <-> ammonia + acetate  (cytosol)

2. 4-aminobutanoate:glyoxylate aminotransferase (ID_759), EC 2.6.1.96
   4-Aminobutanoate + glyoxylate <-> succinate semialdehyde + glycine  (cytosol)

3. succinate semialdehyde:NAD+ oxidoreductase (ID_88), EC 1.2.1.79
   H2O + NAD+ + succinate semialdehyde -> NADH + H+ + succinate  (cytosol)

4. succinate semialdehyde:NADP+ oxidoreductase (ID_411), EC 1.2.1.24
   H2O + NADP+ + succinate semialdehyde -> H+ + NADPH + succinate  (cytosol)

5. 4-aminobutanoate:pyruvate aminotransferase (ID_142), EC 2.6.1.96
   pyruvate + 4-Aminobutanoate <-> succinate semialdehyde + L-alanine  (cytosol)

6. L-alanine:2-oxoglutarate aminotransferase (ID_336), EC 2.6.1.2
   2-oxoglutarate + L-alanine -> pyruvate + L-glutamate  (cytosol)

7. asparagine synthase (glutamine-hydrolysing) (ID_470), EC 6.3.5.4
   H2O + ATP + L-aspartate + L-glutamine <-> L-glutamate + diphosphate + AMP + L-asparagine  (cytosol)

8. asparaginase (ID_92), EC 3.5.1.1
   H2O + L-asparagine -> ammonia + L-aspartate  (cytosol)

9. aspartate-ammonia ligase (ID_222), EC 6.3.1.1
   ATP + ammonia + L-aspartate -> diphosphate + AMP + L-asparagine  (cytosol)

10. argininosuccinate synthase (ID_446), EC 6.3.4.5
   ATP + L-aspartate + L-citrulline -> diphosphate + AMP + L-arginino-succinate  (cytosol)

11. argininosuccinate lyase (ID_365), EC 4.3.2.1
   L-arginino-succinate -> fumarate + L-arginine  (cytosol)

12. aspartate 1-decarboxylase (ID_347), EC 4.1.1.12
   L-aspartate -> CO2 + L-alanine  (cytosol)

13. UDP-N-acetylmuramate-L-alanine ligase (ID_506), EC 6.3.2.8
   ATP + L-alanine + UDP-N-acetylmuramate -> phosphate + ADP + UDP-N-acetylmuramyl-L-Ala  (cytosol)

14. UDP-N-acetylmuramoyl-L-alanine-D-glutamate ligase (ID_428), EC 6.3.2.9
   ATP + D-glutamate + UDP-N-acetylmuramyl-L-Ala -> phosphate + ADP + UDP-N-acetylmuramoyl-L-alanyl-D-glutamate  (cytosol)

15. alanine racemase (ID_357), EC 5.1.1.1
   L-alanine <-> D-alanine  (cytosol)

16. D-alanine-D-alanine ligase (ID_346), EC 6.3.2.4
   ATP + 2 D-alanine -> phosphate + ADP + D-alanyl-D-alanine  (cytosol)

17. L-Serine:pyruvate aminotransferase (ID_396), EC 2.6.1.51
   pyruvate + L-serine <-> L-alanine + hydroxypyruvate  (cytosol)

18. L-glutamate:NAD+ oxidoreductase (deaminating) (ID_575), EC 1.4.1.2
   H2O + L-glutamate + NAD+ -> NADH + H+ + ammonia + 2-oxoglutarate  (cytosol)

19. 4-aminobutyrate:2-oxoglutarate aminotransferase (ID_712), EC 2.6.1.19
   2-oxoglutarate + 4-Aminobutanoate -> L-glutamate + succinate semialdehyde  (cytosol)

20. aspartate:2-oxoglutarate aminotransferase (ID_439), EC 2.6.1.1
   L-glutamate + oxaloacetate -> 2-oxoglutarate + L-aspartate  (cytosol)

21. glutamate synthase (NADPH) (ID_543), EC 1.4.1.13
   H+ + NADPH + 2-oxoglutarate + L-glutamine -> 2 L-glutamate + NADP+  (cytosol)

22. glutamate racemase (ID_12), EC 5.1.1.3
   L-glutamate -> D-glutamate  (cytosol)

23. 4-aminobutyrate transaminase (ID_688), EC 2.6.1.19
   2-oxoglutarate + beta-alanine <-> L-glutamate + malonate semialdehyde  (cytosol)

24. glutathione gamma-glutamylaminopeptidase (ID_3), EC 2.3.2.2
   glutathione + H2O <-> cys-gly + L-glutamate  (cytosol)

25. glutamate-ammonia ligase (ID_526), EC 6.3.1.2
   L-glutamate + ATP + ammonia -> phosphate + ADP + L-glutamine  (cytosol)

26. glutamine-fructose-6-phosphate transaminase (isomerizing) (ID_445), EC 2.6.1.16
   D-fructose-6-phosphate + L-glutamine -> L-glutamate + D-glucosamine-6-phosphate  (cytosol)

27. L-glutamine aminohydrolase (ID_675), EC 3.5.1.2
   H2O + L-glutamine -> L-glutamate + ammonia  (cytosol)

28. L-glutamate:NAD+ oxidoreductase (transaminating) (ID_561), EC 1.4.1.14
   NADH + H+ + 2-oxoglutarate + L-glutamine -> 2 L-glutamate + NAD+  (cytosol)

29. malonate semialdehide decarboxylase (ID_583), EC 4.1.1.-
   malonate semialdehyde <-> CO2 + acetaldehyde  (cytosol)